triphenylethylene
Homo sapiens, Comparative Toxicogenomics Database, MeSH C037749

Triphenylethylene binds to protein:
- SHBG (PMID 25349334)

Interactions in context:
- triphenylethylene binds to and results in increased activity of ESR1 protein (PMID 33049310)
- triphenylethylene binds to and results in increased activity of ESR2 protein (PMID 33049310)
- triphenylethylene binds to and results in increased activity of NR1I2 protein (PMID 33049310)
